Proposed mechanisms through which pregnancy alters choline metabolism based on the isotopic enrichment of choline metabolites after oral consumption of d9-choline by pregnant and nonpregnant women
Pregnancy alters choline dynamics: results of a randomized trial using stable isotope methodology in pregnant and nonpregnant women. Jian Yan, et al. Am J Clin Nutr. 2013 Dec;98(6):1459-1467. PMC6410899, F4

Proposed mechanisms through which pregnancy alters choline metabolism based on the isotopic enrichment of choline metabolites after oral consumption of d9-choline by pregnant and nonpregnant women. Pregnancy increases the use of orally consumed choline for PC synthesis through the CDP-choline and PEMT pathways. Pregnancy also increases the use of betaine for methionine synthesis and the hydrolysis of PEMT-PC to free choline. The reduced production of betaine from orally consumed choline (due to its increased use by the CDP-choline pathway), along with enhanced use of betaine as a methyl donor, may contribute to its depletion during the last trimester of human pregnancy. The increase in circulating free choline during this timeframe may stem from greater degradation of PEMT-PC. Thin arrows indicate that metabolic flux did not differ or was not compared between pregnant and nonpregnant women. Thick arrows indicate that metabolic flux was enhanced in third-trimester pregnant compared with nonpregnant women. The dashed arrow indicates that metabolic flux was attenuated in third-trimester pregnant compared with nonpregnant women. CDP-choline, cytidine diphosphate-choline; DMG, dimethylglycine; PC, phosphatidylcholine; PE, phosphatidylethanolamine; PEMT, phosphatidylethanolamine N-methyltransferase; SAH, S-adenosylhomocysteine; SAM, S-adenosylmethionine; SAR, sarcosine; SM, sphingomyelin.
